Transport systems of one family in the Transporter Classification Database (Putative transport proteins).

The Mtp1 protein, essential for conidiation and conidial germination, of 520 aas and 12 TMSs (Lu et al. 2008). Has an N-terminal Cytb561 domain and a Ytp1 C-terminal domain.
Example: Mtp1 of Magnaporthe oryzae (Rice blast fungus) (Pyricularia oryzae)
Protein: G4MKH1 - Uncharacterized protein - Magnaporthe oryzae (strain 70-15 / ATCC MYA-4617 / FGSC 8958) (Rice blast fungus) - 12 TMS

The Ytp1 protein of 459 aas and 12 TMSs (West et al. 1996).
Example: Ytp1 of Saccharomyces cerevisiae
Protein: YTP1 (P53584) - Protein YTP1 - Saccharomyces cerevisiae (strain ATCC 204508 / S288c) (Baker's yeast) - 12 TMS - Membrane / Multi-pass membrane protein

Uncharacterized protein of 602 aas and 12 TMSs.
Example: UP of Thielavia terrestris (Acremonium alabamense)
Protein: G2R6Y3 - Uncharacterized protein - Thielavia terrestris (strain ATCC 38088 / NRRL 8126) - 12 TMS

Uncharacterized protein of 686 aas and 11 TMSs
Example: UP of Absidia glauca
Protein: SAL96129 - SAL96129.1 hypothetical protein - Absidia glauca - 11 TMS

Uncharacterized protein of 981 aas and 12 TMSs
Example: UP of Tilletia caries
Protein: OAJ10018 - OAJ10018.1 hypothetical protein A4X03_g7608 - Tilletia caries - 12 TMS

Name of this entry: The Conidiation and Conidial Germination Protein (CCGP) Family (TC 9.B.57).